iSSON_1240: 1 2 Propanediol Catabolism
Organism: Shigella sonnei Ss046
2 reactions and 2 genes.

1. Methylmalonate-semialdehyde dehydrogenase (propanol) (MMSAD2), EC 1.2.1.87
   CoA + NAD+ + Propanal ⇌ H+ + NADH + Propanoyl-CoA  (cytosol)
   Genes: pduP [SSON_2071]

2. Alcohol dehydrogenase Propanal (ALCD3ir), EC 1.1.1.202, 1.1.1.21, 1.1.1.2, 1.1.1.1, 1.1.1.51
   H+ + NADH + Propanal ⇌ NAD+ + 1-Propanol  (cytosol)
   Genes: pduQ [SSON_2072]